MNXR186936: reaction in the MetaNetX namespace

Reaction: divinyl chlorophyllide a + NADP(+) = hn + NADPH + Divinylprotochlorophyllide
Not balanced or not checked.

The same reaction in each source database:
- ModelSEED rxn46549: NADP + Divinyl chlorophyllide a = NADPH + H+ + Divinylprotochlorophyllide + hn
